SBML model, repository sybila/biodivine-boolean-models: Body Segmentation in Drosophila 2013

Publication: PMID 23520449

Drosophila melanogaster, body segmentation

Compartments: extracellular; cytosol

Species
- SLP: symbol S_12; in extracellular; fixed
- WG_external: symbol S_16; in extracellular; fixed. WG_external is an external activator in the Body segmentation in drosophila 2013 model
- hh_external: symbol S_17; in extracellular; fixed. This is an external activator of the Body Segmentation in Drosophila 2013 paper
- wg: symbol S_1; in cytosol; initial 0; levels 0-1. Wingless UniProt ID: P09615 Gene Name: wg Gene ID: 34009
- hh: symbol S_2; in cytosol; initial 0; levels 0-1. Hedgehog (HH) segment polarity gene UniProt ID: Q02936 Gene Name: hh Gene ID: 42737
- en: symbol S_3; in cytosol; initial 0; levels 0-1. transcription factor Engrailed in drosophila segmentation
- CIA: symbol S_4; in cytosol; initial 0; levels 0-1. Transcriptional active form of CI in Drosophila Segmentation
- PTC_protein: symbol S_5; in cytosol; initial 0; levels 0-1. Protein for the gene that expresses Transmembrane receptor proteins patched (PTC) in drosophila segmentation for more information: http://www.ncbi.nlm.nih.gov/mesh/67099744
- PH: symbol S_6; in cytosol; initial 0; levels 0-1. Represents pH Phagocytosis (mouse) in coninfection for more info: http://www.ncbi.nlm.nih.gov/mesh/68010587 PH protein in the Drosophila segmentation model (2013)
- SMO: symbol S_7; in cytosol; initial 0; levels 0-1. Smoothened (SMO) UniProt ID: Q29NW6 Gene Name: smo Gene ID: 33196
- ci: symbol S_8; in cytosol; initial 0; levels 0-1. Repressor protein gene CI Gene Name: cI Gene ID: 1261955
- EN_protein: symbol S_9; in cytosol; initial 0; levels 0-1
- ptc: symbol S_10; in cytosol; initial 0; levels 0-1. Patched (ptc) membrane protein UniProt ID: P18502 Gene Name: ptc Gene ID: 35851
- CIR: symbol S_11; in cytosol; initial 0; levels 0-1. Transcriptionally repressive form of CI protein in Drosophila segmentation
- WG_protein: symbol S_13; in cytosol; initial 0; levels 0-1
- CI_protein: symbol S_14; in cytosol; initial 0; levels 0-1. Cytosolic protein cubitus interruptus For more information: http://www.ncbi.nlm.nih.gov/mesh/?term=cubitus+interruptus
- HH_protein: symbol S_15; in cytosol; initial 0; levels 0-1. Hedgehog Transcription factor for drosophila segmentation

Logical rules
- wg: level 1 if S_4 = 1 and S_12 = 1 and not (S_11 = 1) or S_1 = 1 and (S_12 = 1 or S_4 = 1) and not (S_11 = 1); otherwise 0
   inputs: SLP (activates), wg (activates), CIR (inhibits), CIA (activates)
   CIA in conjunction with SLP and not CIR regulate Wg [1,2]. wg in conjunction with either CIA and SLP and not CIR regulates wg itself [1,2].
- hh: level 1 if S_9 = 1 and not (S_11 = 1); otherwise 0
   inputs: CIR (inhibits), EN_protein (activates)
   EN_protein positively regulates Hh, while CIR negatively regulates Hh [1,2]
- en: level 1 if S_16 = 1 and not (S_12 = 1); otherwise 0
   inputs: SLP (inhibits), WG_external (activates)
   WG_external positively regulates En and SLP in conjunction negatively regulates En [1,2]
- CIA: level 1 if S_14 = 1 and not (S_5 = 1) or S_17 = 1 and S_14 = 1; otherwise 0
   inputs: PTC_protein (inhibits), hh_external (activates), CI_protein (activates)
   CI_protein in conjunction with either hh_external or PTC_protein positively regulates CIA [1,2,3,4,5,6].
- PTC_protein: level 1 if S_10 = 1 or S_5 = 1 and not (S_17 = 1); otherwise 0
   inputs: ptc (activates), PTC_protein (activates), hh_external (inhibits)
   ptc activates PTC_protein [1,2]. PTC_protein in conjunction with hh_external positively regulates PTC_protein [1,2].
- PH: level 1 if S_5 = 1 and S_17 = 1; otherwise 0
   inputs: PTC_protein (activates), hh_external (activates)
   PTC_protein in conjunction with hh_external positively regulates PH [1,2]
- SMO: level 1 if S_17 = 1 or not (S_5 = 1 or S_17 = 1); otherwise 0
   inputs: PTC_protein (inhibits), hh_external (activates)
   PTC_protein positively regulates SMO. hh_external positively regulates SMO. [1,2,3]
- ci: level 1 if not (S_9 = 1); otherwise 0
   inputs: EN_protein (inhibits)
   EN_protein positively regulates Ci [1,2,3].
- EN_protein: level 1 if S_3 = 1; otherwise 0
   inputs: en (activates)
   en positively regulates EN_protein [1,2]
- ptc: level 1 if S_4 = 1 and not (S_9 = 1 or S_11 = 1); otherwise 0
   inputs: CIR (inhibits), EN_protein (inhibits), CIA (activates)
   CIA and EN_protein and not CIR positively regulate Ptc [1,2]
- CIR: level 1 if S_14 = 1 and S_5 = 1 and not (S_17 = 1); otherwise 0
   inputs: PTC_protein (activates), hh_external (inhibits), CI_protein (activates)
   CI_protein and PTC_protein and hh_external work in conjunction to positively regulates CIR [1,2].
- WG_protein: level 1 if S_1 = 1; otherwise 0
   inputs: wg (activates)
   wg positively regulates WG_protein [1,2]
- CI_protein: level 1 if S_8 = 1; otherwise 0
   inputs: ci (activates)
   ci positively regulates CI_protein [1,2].
- HH_protein: level 1 if S_2 = 1; otherwise 0
   inputs: hh (activates)
   hh positively regulates HH_protein [1,2]